Reaction: deoxyhemoglobin (MNXM4007) + H2O (WATER) = Fe-protoporphyrin IX (MNXM737849) + a globin fragment (MNXM8654)
Not balanced or not checked.
Compounds:
- deoxyhemoglobin (MNXM4007; chebi:5656)
- H2O (WATER; mnx:WATER), H2O, charge 0, SMILES [H]O[H]
- Fe-protoporphyrin IX (MNXM737849; seedM:cpd23052), C34H30FeN4O4, charge -1, SMILES C=CC1=C(C)C2=CC3=C(C=C)C(C)=C4C=C5C(C)=C(CCC(=O)[O-])C6=[N+]5[Fe-]5(N2C1=CC1=C(C)C(CCC(=O)[O-])=C([CH+]6)N15)N43
- a globin fragment (MNXM8654; metacycM:Globin-Fragments)

The same reaction in each source database:
- ModelSEED: H2O + Hemoglobins = Fe-protoporphyrin IX + Globin-Fragments

Names: plasmepsin I
EC numbers: 3.4.23.38 (plasmepsin I)
Source identifiers: ModelSEED rxn44510
MetaNetX MNXR185769
